Caption: Overexpression of HER2D16, a HER2 exon-16 splice variant, is a novel mediator of osimertinib resistance in EGFR-mutant non-small cell lung cancer (NSCLC) and is associated with reactivation of EGFR pathway signaling. In the discussed report, the authors demonstrate that HER2D16 can homodimerize and/or heterodimerize with mutant EGFR and WT EGFR. Additionally, as HER2D16 expression frequently occurs with HER2 amplification, it may form heterodimers with WT HER2. HER2D16 overexpression was sufficient to cause osimertinib resistance in EGFR-mutant NSCLC cell with a T790M mutation and was associated with reactivation of EGFR and downstream mitogenic/proliferative pathways such as the MAPK and PI3K/AKT pathways. The combination of afatinib, a pan-HER TKI, and osimertinib overcame HER2D16-mediated resistance. Future studies are needed to determine if HER2D16 drives resistance solely through reactivation of MAPK and/or AKT or if other known functions of HER2D16 such as suppression of apoptosis and induction of epithelial-mesenchymal transition also play a role. EMT, epithelial-mesenchymal transition, EMT-TF, epithelial-mesenchymal transition-transcription factors.
Paper: Alternative splicing of HER2: a novel mediator of EGFR TKI resistance. Zachary A. Yochum, et al. Transl Lung Cancer Res. 2020 Aug;9(4):1606-1612. PMC7481647, F1
Pathway figure: Overexpression of HER2D16, a HER2 exon-16 splice variant, is a novel mediator of osimertinib resistance in EGFR-mutant non-small cell lung cancer (NSCLC) and is associated with reactivation of EGFR pathway signaling
